C-C motif chemokine 18
KEGG ortholog K21094
Symbol: CCL18

Pathways:
* Cytokine-cytokine receptor interaction (map04060)
* Viral protein interaction with cytokine and cytokine receptor (map04061)
* Chemokine signaling pathway (map04062)

Functional classification:
* KEGG Orthology (KO) > Brite Hierarchies > Protein families: signaling and cellular processes > Cytokines and neuropeptides
* Cytokines and neuropeptides > Cytokines > Chemokines

Genes in model organisms:
* Homo sapiens (human): CCL18

References:
* Hieshima K et al. A novel human CC chemokine PARC that is most homologous to macrophage-inflammatory protein-1 alpha/LD78 alpha and chemotactic for T lymphocytes, but not for monocytes. J Immunol 159:1140-9 (1997) PMID:9233607
